Organism: Homo sapiens
Source: DIANA-TarBase

Experimentally supported targets (130):
- ACIN1 (apoptotic chromatin condensation inducer 1)
- AHNAK (AHNAK nucleoprotein)
- ANO9 (anoctamin 9)
- ARL5B (ARF like GTPase 5B)
- ARL8A (ARF like GTPase 8A)
- BBX (BBX high mobility group box domain containing)
- BCAS4 (breast carcinoma amplified sequence 4)
- BCL10 (BCL10 immune signaling adaptor)
- BCL6 (BCL6 transcription repressor)
- BCLAF1 (BCL2 associated transcription factor 1)
- BIRC3 (baculoviral IAP repeat containing 3)
- BNIP3L (BCL2 interacting protein 3 like)
- BRD7 (bromodomain containing 7)
- C1orf50 (chromosome 1 open reading frame 50)
- CALM2 (calmodulin 2)
- CDK6 (cyclin dependent kinase 6)
- CHI3L2 (chitinase 3 like 2)
- CHLSN (cholesin)
- CLTC (clathrin heavy chain)
- CNOT8 (CCR4-NOT transcription complex subunit 8)
- CPEB4 (cytoplasmic polyadenylation element binding protein 4)
- CRYBG1 (crystallin beta-gamma domain containing 1)
- DAZAP1 (DAZ associated protein 1)
- DCTD (dCMP deaminase)
- DHX32 (DEAH-box helicase 32 (putative))
- DHX35 (DEAH-box helicase 35)
- DISP3 (dispatched RND transporter family member 3)
- DMKN (dermokine)
- DOP1A (DOP1 leucine zipper like protein A)
- DSP (desmoplakin)
- DTX3L (deltex E3 ubiquitin ligase 3L)
- EPC2 (enhancer of polycomb 2)
- FAM13B (family with sequence similarity 13 member B)
- FAM199X (family with sequence similarity 199, X-linked)
- FAM217B (family with sequence similarity 217 member B)
- FASTKD5 (FASTK mitochondrial RNA regulator 5)
- FEM1C (fem-1 homolog C)
- FER (FER tyrosine kinase)
- FRYL (FRY like transcription coactivator)
- GNAI3 (G protein subunit alpha i3)
- GNG2 (G protein subunit gamma 2)
- GPN2 (GPN-loop GTPase 2)
- GTF2A1 (general transcription factor IIA subunit 1)
- HACD2 (3-hydroxyacyl-CoA dehydratase 2)
- HADH (hydroxyacyl-CoA dehydrogenase)
- HELLS (helicase, lymphoid specific)
- HIVEP2 (HIVEP zinc finger 2)
- IFNGR2 (interferon gamma receptor 2)
- INO80D (INO80 complex subunit D)
- INSIG1 (insulin induced gene 1)
- ITGB8 (integrin subunit beta 8)
- KIF14 (kinesin family member 14)
- LRIF1 (ligand dependent nuclear receptor interacting factor 1)
- LRP6 (LDL receptor related protein 6)
- MAP3K21 (mitogen-activated protein kinase kinase kinase 21)
- MAPK1 (mitogen-activated protein kinase 1)
- MATN2 (matrilin 2)
- MEF2A (myocyte enhancer factor 2A)
- MRPS2 (mitochondrial ribosomal protein S2)
- MTMR9 (myotubularin related protein 9)
- MUL1 (mitochondrial E3 ubiquitin protein ligase 1)
- MXD4 (MAX dimerization protein 4)
- MYO19 (myosin XIX)
- NARS1 (asparaginyl-tRNA synthetase 1)
- NFATC3 (nuclear factor of activated T cells 3)
- NHSL2 (NHS like 2)
- NR1D2 (nuclear receptor subfamily 1 group D member 2)
- PALS1 (protein associated with LIN7 1, MAGUK p55 family member)
- PBX1 (PBX homeobox 1)
- PER3 (period circadian regulator 3)
- PKP4 (plakophilin 4)
- PPHLN1 (periphilin 1)
- PPP1CC (protein phosphatase 1 catalytic subunit gamma)
- PRDM4 (PR/SET domain 4)
- PSME4 (proteasome activator subunit 4)
- PTBP3 (polypyrimidine tract binding protein 3)
- PTEN (phosphatase and tensin homolog)
- RAB27A (RAB27A, member RAS oncogene family)
- RAB5B (RAB5B, member RAS oncogene family)
- RBM12 (RNA binding motif protein 12)
- REL (REL proto-oncogene, NF-kB subunit)
- RELCH (RAB11 binding and LisH domain, coiled-coil and HEAT repeat containing)
- RLF (RLF zinc finger)
- RNF4 (ring finger protein 4)
- ROBO1 (roundabout guidance receptor 1)
- RPL6 (ribosomal protein L6)
- RPS6KA5 (ribosomal protein S6 kinase A5)
- RPSA (ribosomal protein SA)
- RSRC1 (arginine and serine rich coiled-coil 1)
- RYR2 (ryanodine receptor 2)
- SBNO1 (strawberry notch homolog 1)
- SCO1 (synthesis of cytochrome C oxidase 1)
- SEMA4A (semaphorin 4A)
- SFT2D2 (SFT2 domain containing 2)
- SH3RF3 (SH3 domain containing ring finger 3)
- SIGMAR1 (sigma receptor chaperone 1)
- SLAIN1 (SLAIN family member 1)
- SMARCD3 (SWI/SNF related BAF chromatin remodeling complex subunit D3)
- SNX19 (sorting nexin 19)
- SRP54 (signal recognition particle 54)
- ST3GAL2 (ST3 beta-galactoside alpha-2,3-sialyltransferase 2)
- SVBP (small vasohibin binding protein)
- TBC1D13 (TBC1 domain family member 13)
- TFE3 (transcription factor binding to IGHM enhancer 3)
- TMEM170B (transmembrane protein 170B)
- TMEM237 (transmembrane protein 237)
- TNRC6A (trinucleotide repeat containing adaptor 6A)
- TRAM1 (translocation associated membrane protein 1)
- TTLL4 (tubulin tyrosine ligase like 4)
- TUBGCP6 (tubulin gamma complex component 6)
- TULP4 (TUB like protein 4)
- UBE2K (ubiquitin conjugating enzyme E2 K)
- UBR1 (ubiquitin protein ligase E3 component n-recognin 1)
- USP22 (ubiquitin specific peptidase 22)
- USP24 (ubiquitin specific peptidase 24)
- USP4 (ubiquitin specific peptidase 4)
- VEGFC (vascular endothelial growth factor C)
- WDFY2 (WD repeat and FYVE domain containing 2)
- WDR1 (WD repeat domain 1)
- ZBTB37 (zinc finger and BTB domain containing 37)
- ZC3H6 (zinc finger CCCH-type containing 6)
- ZCCHC2 (zinc finger CCHC-type containing 2)
- ZKSCAN1 (zinc finger with KRAB and SCAN domains 1)
- ZNF200 (zinc finger protein 200)
- ZNF23 (zinc finger protein 23)
- ZNF451 (zinc finger protein 451)
- ZNF518B (zinc finger protein 518B)
- ZNF678 (zinc finger protein 678)
- ZSCAN20 (zinc finger and SCAN domain containing 20)
- ZUP1 (zinc finger containing ubiquitin peptidase 1)

microRNA: hsa-miR-628-5p
